reep6 (ZFIN:ZDB-GENE-040912-98)
GO-CAM causal activity model. Organism: Danio rerio.

Annotated activities:
- reep6 acts causally upstream of or within retina layer formation [mutant phenotype: PMID 24691551]
- reep6 has no recorded molecular function [no data found: GO_REF:0000015]